Epitestosterone
Rattus norvegicus, Comparative Toxicogenomics Database, MeSH D004845

Epitestosterone binds to protein:
- Ar (PMID 14565775)
